Regulon: H16_A2655 regulon
Species: Ralstonia metallidurans CH34
Database: RegPrecise 3
Biological process: Metabolite transport
Regulator family: GntR/MocR
Regulator locus tag: Rmet_2507
Regulog: H16_A2655 - Ralstonia
Regulator type: Transcription factor
Size: 8 genes in 2 operons
Method: comparative genomics reconstruction; positions are relative to the first gene's start codon

Regulated operons:
Operon h16_A2656-h16_A2657-PF01810-PF00892-h16_A1735-aspB-h16_A2663
  Site: CAACTGTACTG-(13)-CAACTGTATCG-(0)-GTACTGTACCG at -72 (score 15)
  h16_A2656 (Rmet_2508): Riboflavin-specific deaminase
  h16_A2657 (Rmet_2509): Threonyl/alanyl tRNA synthetase, SAD
  PF01810 (Rmet_2510): Transporter, LysE family
  PF00892 (Rmet_2511): Permease of the drug/metabolite transporter (DMT) superfamily
  h16_A1735 (Rmet_2512): putative endoribonuclease; L-PSP family
  aspB (Rmet_2513): Aspartate aminotransferase (AspB-4) (EC 2.6.1.1)
  h16_A2663 (Rmet_2514): Glutathione S-transferase
Operon PF01810
  Site: GGTCAGTACCG-(13)-AAAGTGTGCCG-(0)-GTACTGTATTG at -94 (score 11)
  PF01810 (Rmet_3096): Transporter, LysE family
